A glycan

[Properties]
Mass: 595.5
Composition: (GlcN)1 (LIdoA)1 (S)3

Name of this glycan: Heparin/heparan sulfate
KEGG glycan G08415
Also called: (GlcN)1 (LIdoA)1 (S)3

[Cross-references]
CCSD
:
524
27511
30632
42120
50680
